probable aminotransferase (PA4722)

Organism: Pseudomonas aeruginosa PAO1
Location: Cytoplasmic
General function: biosynthetic process
Specific function: catalytic activity, pyridoxal phosphate binding